NEUROG1 (neurogenin 1)
Signalling relations curated in SPIKE. Organism: Homo sapiens.

Interacts with: SMAD1 (IP) [PMID 16189514]